Reaction: 1-octadecanoyl,2-(9Z)-octadecenoyl-sn-glycerol 3-phosphate (MNXM145678) + ACP (MNXM740696) = Cis-octadec-9-enoyl-[acyl-carrier protein] ((9Z)-n-C18:1) (MNXM146128) + 1-octadecanoyl-sn-glycero-3-phosphate (MNXM734212)
Not balanced or not checked.

The same reaction in each source database:
- ModelSEED: 1-octadecanoyl-sn-glycerol 3-phosphate + cis-octadec-9-enoyl-[acyl-carrier protein] ((9Z)-n-C18:1) = ACP + 1-octadecanoyl,2-(9Z)-octadecenoyl-sn-glycerol 3-phosphate

Names: 1-octadecanoyl-sn-glycerol 3-phosphate O-acyltransferase ((9Z)-C18:1) (ACP substrate); R_AGPAT1801819Zh

Source identifiers: ModelSEED rxn34849
MetaNetX MNXR180733
